Data on one enzyme class from the literature (BRENDA)
Reaction: (2S,3S)-3-hydroxy-2-methylbutanoyl-CoA + NAD+ = 2-methylacetoacetyl-CoA + NADH + H+

Conrad R.S.; Massey L.K.; Sokatch J.R. D- and L-leucine metabolism and regulation of their pathways in Pseudomonas putida (1974), J. Bacteriol., 4, 103-111.
Organisms: Pseudomonas putida, Pseudomonas putida PpG2
Reaction and mechanism: (2S,3S)-3-hydroxy-2-methylbutanoyl-CoA + NAD+ = 2-methylacetoacetyl-CoA + NADH + H+ (inducible by tiglate) [Pseudomonas putida]
Natural substrates and products: 2-methyl-3-hydroxybutyryl-CoA + NAD+ -> 2-methylacetoacetyl-CoA + NADH (isoleucine metabolism) [Pseudomonas putida, Pseudomonas putida PpG2]
Substrates and products: 2-hydroxy-3-methylpentanoyl-CoA + NAD+ -> 3-methyl-2-oxopentanoyl-CoA + NADH [Pseudomonas putida, Pseudomonas putida PpG2]; 2-methyl-3-hydroxybutyryl-CoA + NAD+ -> 2-methylacetoacetyl-CoA + NADH [Pseudomonas putida, Pseudomonas putida PpG2]; 3-hydroxybutyryl-CoA + NAD+ -> acetoacetyl-CoA + NADH [Pseudomonas putida, Pseudomonas putida PpG2]
Cofactors: NAD+ (cannot be replaced by NADP+) [Pseudomonas putida]
KM: 0.037 mM for 2-methyl-3-hydroxybutyryl-CoA [Pseudomonas putida]; 0.5 mM for 3-hydroxybutyryl-CoA [Pseudomonas putida]
Specific activity: 16.2 µmol/min/mg (2-methyl-3-hydroxybutyryl-CoA) [Pseudomonas putida]; 21.7 µmol/min/mg (3-hydroxybutyryl-CoA) [Pseudomonas putida]
Molecular weight: 130000 Da (gel filtration, sucrose density gradient centrifugation) [Pseudomonas putida]
pH optimum: 9.5 [Pseudomonas putida]
Temperature optimum: 30 °C (assay at) [Pseudomonas putida]

Gibson, K.M.; Lee, C.F.; Kamali, V.; Soevik, O. A coupled assay detecting defects in fibroblasts isoleucine degradation distal to enoyl-CoA hydratase: application to 3-oxothiolase deficiency (1992), Clin. Chim. Acta, 205, 127-135.
Organisms: Homo sapiens
Natural substrates and products: 2-methyl-3-hydroxybutyryl-CoA + NAD+ -> 2-methylacetoacetyl-CoA + NADH (isoleucine metabolism)
Substrates and products: 2-methyl-3-hydroxybutyryl-CoA + NAD+ -> 2-methylacetoacetyl-CoA + NADH
Source tissue: fibroblast
Application: medicine (used for coupled enzyme assay to detect 3-oxothiolase deficiency in L-isoleucine degrading pathway)

Luo, M.J.; Mao, L.F.; Schulz, H. Short-chain 3-hydroxy-2-methylacyl-CoA dehydrogenase from rat liver: purification and characterization of a novel enzyme of isoleucine metabolism (1995), Arch. Biochem. Biophys., 321, 214-220.
Organisms: Rattus norvegicus
Natural substrates and products: 2-methyl-3-hydroxybutyryl-CoA + NAD+ -> 2-methylacetoacetyl-CoA + NADH
Substrates and products: 3-hydroxybutyryl-CoA + NAD+ -> acetoacetyl-CoA + NADH
Cofactors: NAD+
Source tissue: liver
Subunits: dimer (2 * 28000, SDS-PAGE)
Molecular weight: 28000 Da (2 * 28000, SDS-PAGE); 66000 Da (gel filtration)
Purification: 6-step procedure with yield of only 6%

Zschocke, J.; Ruiter, J.P.N.; Brand, J.; Lindner, M.; Hoffmann, G.F.; Wanders, R.J.A.; Mayatepek, E. Progressive infantile neurodegeneration caused by 2-methyl-3-hydroxybutyryl-CoA dehydrogenase deficiency: a novel inborn error of branched-chain fatty acid and isoleucine metabolism (2000), Pediatr. Res., 48, 852-855.
Organisms: Homo sapiens
Natural substrates and products: 2-methyl-3-hydroxybutyryl-CoA + NAD+ -> 2-methylacetoacetyl-CoA + NADH (isoleucine metabolism); genetic deficiency of enzyme activity leads to neurodegenerative disease, that can be lessened by dietary isoleucine restriction, detection of high urinary levels of 2-methyl-3-hydroxybutyryl-CoA and tiglyl-glycine
Specific activity: remaining enzyme activity in genetic deficient fibroblast is 0.02 nmol per min and mg protein
Source tissue: fibroblast

Garcia-Villoria, J.; Ofman, R.; Sala, P.R.; Merinero, B.; Ramos, J.; Garcia-Silva, M.T.; Beseler, B.; Dalmau, J.; Wanders, R.J.; Ugarte, M. 2-Methyl-3-hydroxybutyryl-CoA dehydrogenase (MHBD) deficiency: an X-linked inborn error of isoleucine metabolism that may mimic a mitochondrial disease (2005), Pediatr. Res., 58, 488-491.
Organisms: Homo sapiens
Natural substrates and products: inborn X-linked deficiency in 2-methyl-3-hydroxybutyryl-CoA dehydrogenase, MHBD, causes lethal neurodegenerative disease due to an error in isoleucine metabolism, overview
Variants: L122V (nucleotide substitution C364G, inborn mutation involved in X-linked MHBD deficiency); 10 X-linked MHBD deficiency patient phenotypes, overview; N274S (nucleotide substitution A740G, inborn mutation involved in lethal X-linked MHBD deficiency); R130C (nucleotide substitution C388T, inborn mutation involved in lethal X-linked MHBD deficiency)

Yang, S.Y.; He, X.Y.; Schulz, H. 3-Hydroxyacyl-CoA dehydrogenase and short chain 3-hydroxyacyl-CoA dehydrogenase in human health and disease (2005), FEBS J., 272, 4874-4883.
Organisms: Homo sapiens, Mus musculus, Rattus norvegicus
Substrates and products: 2-methyl-3-hydroxybutyryl-CoA -> 2-methyl-acetoacetyl-CoA (among the best substrates) [Rattus norvegicus]; acts on a wide spectrum of substrates, including steroids, cholic acids, and fatty acids, with a preference for short chain methyl-branched acyl-CoAs [Homo sapiens]
Inhibitors (-): 1-azepan-1-yl-2-phenyl-2-(4-thioxo-1,4-dihydro-pyrazolo[3,4-d]pyrimidin-5-yl)-ethanone (specific inhibitor of SCHAD, forms a covalent adduct with NAD+ by a catalytic suicide mechanism) [Homo sapiens]
Localisation: mitochondrion [Homo sapiens]
Source tissue: amygdala [Homo sapiens]; brain (expressed in different regions) [Homo sapiens]; brain (levels of SCHAD/HADII are significantly reduced in the ventral midbrain of a Parkinsons disease mouse model) [Mus musculus]; cerebral cortex [Homo sapiens]; hippocampus [Homo sapiens]; hypothalamus [Homo sapiens]; liver [Homo sapiens, Rattus norvegicus]; spinal cord [Homo sapiens]
Variants: L122V (affects brain development and brain function in patients) [Homo sapiens]; R130C (affects brain development and brain function in patients) [Homo sapiens]
Application: medicine (important in brain development and aging, SCHAD deficiency is an inherited defect in mitochondrial fatty acid oxidation, reported cases of SCHAD deficiency are actually due to a deficiency of HAD, abnormal levels may contribute to the pathogenesis of some neural disorders, potential target for intervention in Alzheimer's disease, Parkinson's disease, and an X-linked mental retardation) [Homo sapiens]

Garcia-Villoria, J.; Navarro-Sastre, A.; Fons, C.; Perez-Cerda, C.; Baldellou, A.; Fuentes-Castello, M.A.; Gonzalez, I.; Hernandez-Gonzalez, A.; Fernandez, C.; Campistol, J.; Delpiccolo, C.; Cortes, N.; Messeguer, A.; Briones, P.; Ribes, A. Study of patients and carriers with 2-methyl-3-hydroxybutyryl-CoA dehydrogenase (MHBD) deficiency: difficulties in the diagnosis (2009), Clin. Biochem., 42, 27-33.
Organisms: Homo sapiens
Substrates and products: 2-methyl-3-hydroxybutyryl-CoA + NAD+ -> 2-methylacetoacetyl-CoA + NADH + H+
Cofactors: NAD+
Source tissue: fibroblast
Molecular weight: 27000 Da (immunoblot analysis)
Application: medicine (MHBD deficiency is a X-linked inborn error in the metabolism of isoleucine. Impairment of energy metabolism seems to play a role in the pathogenesis of MHBD deficiency. Males are more severely affected than females by MHBD deficiency. Male patients with MHBD deficiency before 10 months of age show neurodegeneration, while female carriers show a variety of symptoms (borderline learning difficulties to psychomotor and speech delay))

Rauschenberger, K.; Schoeler, K.; Sass, J.O.; Sauer, S.; Djuric, Z.; Rumig, C.; Wolf, N.I.; Okun, J.G.; Koelker, S.; Schwarz, H.; Fischer, C.; Grziwa, B.; Runz, H.; Nuemann, A.; Shafqat, N.; Kavanagh, K.L.; Haemmerling, G.; Wanders, R.J.; Shield, J.P.; Wendel, U.; Stern, D.; Nawroth, P.; Hoffmann, G.F.; Bartram, C.R. A non-enzymatic function of 17beta-hydroxysteroid dehydrogenase type 10 is required for mitochondrial integrity and cell survival (2010), EMBO Mol. Med., 2, 51-62.
Organisms: Homo sapiens, Mus musculus, Xenopus laevis
Function: physiological function (enzyme knock-down by antisense-oligonucleotides results in a 40% reduction in pyruvate turnover compared to the uninjected or control injected tissue. The morphology of mitochondria in animal cap explants is changed after HSD10 knock-down. Mitochondria show severe reduction of cristae and a generally irregular shape) [Xenopus laevis]; physiological function (generation of conditional Hsd17b10 knock-out mouse lines by elimination of Hsd17b10 in endothelial cells and cells of the immune system. These mice are viable and fertile, but have defects in spleen and vasculature. The animals die rapidly around week 25. Conditional knock-out lines with elimination of the Hsd17b10 gene in noradrenergic neurons are viable and fertile but die around week 26. In the loci coerulei of HSD10 deficient mice in noradrenergic neurons, almost 30% of the mitochondria show depletion of cristae and appeared empty, more than 50% of the mitochondria are loosely packed and have swollen cristae, while normal morphology is only found in 20%) [Mus musculus]
Localisation: mitochondrion [Mus musculus, Xenopus laevis, Homo sapiens]
Source tissue: fibroblast [Mus musculus, Xenopus laevis, Homo sapiens]
Variants: D86G (28% residual activity. Mutation causes severe disruption of mitochondrial morphology) [Homo sapiens]; mutation p.D86G c.257A>G in exon 3 was diagnosed in one child with a very severe neonatal presentation, absent neurological development and death from progressive hypertrophic cardiomyopathy at the age of 7 months. MHBD activity in fibroblasts was only partially reduced to approximately 30% of normal. Mutation p.Q165H c.495A>C in exon 5 was diagnosed in a boy who presented with pre- and postnatal failure to thrive but normal cognitive and motor development. Neurological examination in this boy and two affected relatives has been entirely normal up to the present age of 8 years. There is no measurable MHBD activity in fibroblasts, molecular studies identified hemizygosity for the mutation [Homo sapiens]; Q165H (complete loss of activity, no binding of cofactor NAD+ or NADH) [Homo sapiens]; R130C (64% residual activity, mutant is unstable at room temperature and steadily loses enzyme activity. Mutation causes severe disruption of mitochondrial morphology) [Homo sapiens]
Application: medicine (mutation p.D86G c.257A>G in exon 3 was diagnosed in one child with a very severe neonatal presentation, absent neurological development and death from progressive hypertrophic cardiomyopathy at the age of 7 months. MHBD activity in fibroblasts was only partially reduced to approximately 30% of normal. Mutation p.Q165H c.495A>C in exon 5 was diagnosed in a boy who presented with pre- and postnatal failure to thrive but normal cognitive and motor development. Neurological examination in this boy and two affected relatives has been entirely normal up to the present age of 8 years. There is no measurable MHBD activity in fibroblasts, molecular studies identified hemizygosity for the mutation. There is no correlation between enzyme activity and clinical presentation. HSD10 is essential for structural and functional integrity of mitochondria independently of its enzymatic activity. Impairment of this function in neural cells causes apoptotic cell death whilst the enzymatic activity of HSD10 is not required for cell survival) [Homo sapiens]

Yang, S.Y.; Dobkin, C.; He, X.Y.; Philipp, M.; Brown, W.T. A 5-methylcytosine hotspot responsible for the prevalent HSD17B10 mutation (2013), Gene, 515, 380-384.
Organisms: Homo sapiens
Application: medicine (mutant loses most or all catalytic functions, and the males with this mutation have a severe clinical phenotype. The mutation eliminates several hydrogen bonds and reduces the van der Waals interaction between HSD10 subunits. The resulting disruption of protein structure impairs some if not all of the catalytic and non-enzymatic functions of HSD10. Eight patients with the R130C mutation show an average 2-methyl-3-hydroxybutyryl-CoA dehydrogenase activity of only 6% of the normal control level)

Enzyme: EC 1.1.1.178: 3-hydroxy-2-methylbutyryl-CoA dehydrogenase.
Class: Oxidoreductases > Acting on the CH-OH group of donors > With NAD+ or NADP+ as acceptor
Synonyms: 17beta-HSD10, 17beta-hydroxysteroid dehydrogenase type 10, 2-methyl-3-hydroxy-butyryl CoA dehydrogenase, 2-methyl-3-hydroxybutyryl coenzyme A dehydrogenase, 2-methyl-3-hydroxybutyryl-CoA dehydrogenase, 3-hydroxy-2-methylbutyryl-CoA dehydrogenase, 3-hydroxyacyl-CoA dehydrogenase type II, dehydrogenase, 2-methyl-3-hydroxybutyryl coenzyme A, HADII, HSD10, MHBD, SCHAD, short chain 3-hydroxyacyl-CoA dehydrogenase, short-chain L-3-hydroxy-2-methylacyl-CoA dehydrogenase, type II 3-hydroxyacyl-CoA dehydrogenase
KEGG pathways: Biosynthesis of secondary metabolites; Butanoate metabolism; Fatty acid degradation; Lysine degradation; Microbial metabolism in diverse environments; Tryptophan metabolism; Valine, leucine and isoleucine degradation
MetaCyc pathways: (R)- and (S)-3-hydroxybutanoate biosynthesis (engineered); 2-methyl-branched fatty acid beta-oxidation; 2-methylpropene degradation; 3-hydroxypropanoate/4-hydroxybutanate cycle; L-glutamate degradation V (via hydroxyglutarate); L-isoleucine degradation I; crotonate fermentation (to acetate and cyclohexane carboxylate); glutaryl-CoA degradation; methyl tert-butyl ether degradation; oleate beta-oxidation; propanoate fermentation to 2-methylbutanoate; pyruvate fermentation to butanoate; pyruvate fermentation to butanol I; pyruvate fermentation to butanol II (engineered); pyruvate fermentation to hexanol (engineered)
BRENDA pathways: CO2 fixation in Crenarchaeota; tryptophan metabolism
Conrad R.S.; Massey L.K.; Sokatch J.R. 1974, Protein: PpG2 [Pseudomonas putida, Pseudomonas putida PpG2]
Luo 1995, Protein: Sprague-Dawley rats
Luo 1995, Names used: short-chain L-3-hydroxy-2-methylacyl-CoA dehydrogenase
Garcia-Villoria 2005, Names used: 2-methyl-3-hydroxybutyryl-CoA dehydrogenase; MHBD
Yang 2005, Names used: 17beta-hydroxysteroid dehydrogenase type 10 [Mus musculus, Homo sapiens, Rattus norvegicus]; 2-methyl-3-hydroxybutyryl-CoA dehydrogenase [Homo sapiens]; 3-hydroxy-2-methylbutyryl-CoA dehydrogenase [Homo sapiens]; HADII [Mus musculus, Rattus norvegicus]; HSD10 [Mus musculus, Rattus norvegicus]; MHBD [Homo sapiens]; SCHAD [Mus musculus, Homo sapiens, Rattus norvegicus]; short chain 3-hydroxyacyl-CoA dehydrogenase [Mus musculus, Homo sapiens, Rattus norvegicus]; type II 3-hydroxyacyl-CoA dehydrogenase [Mus musculus, Rattus norvegicus]
Garcia-Villoria 2009, Names used: 2-methyl-3-hydroxybutyryl-CoA dehydrogenase; MHBD
Rauschenberger 2010, Protein: HSD17B10 (Q99714) (bifunctional 17beta-hydroxysteroid dehydrogenase type 10/2-methyl-3-hydroxybutyryl-CoA dehydrogenase) [Homo sapiens]; bifunctional 17beta-hydroxysteroid dehydrogenase type 10/2-methyl-3-hydroxybutyryl-CoA dehydrogenase [Mus musculus, Xenopus laevis]
Rauschenberger 2010, Names used: HSD10 [Mus musculus, Xenopus laevis, Homo sapiens]
Yang 2013, Protein: HSD17B10 (Q99714)
Yang 2013, Names used: 17beta-HSD10; 3-hydroxyacyl-CoA dehydrogenase type II